Probable metabolic pathway of the key aroma-active compounds
Effects of Fermentation with Eurotium cristatum on Sensory Properties and Flavor Compounds of Mulberry Leaf Tea. Xiaoyu Yang, et al. Foods. 2024 Aug;13(15). PMC11311662, F6

Probable metabolic pathway of the key aroma-active compounds. Compounds labeled in blue are downregulated after fermentation, compounds labeled in red are upregulated after fermentation, and those labeled in saffron yellow are newly formed after fermentation
